MNXR201235: reaction in the MetaNetX namespace

Reaction: sulfur (MNXM1107418) + 5-methylsulfinylpentyl nitrile (MNXM1374454) + sulfate (MNXM58) = (Z)-4-methylsufinylbutyl-N-(sulfonatooxy)methanimidothioate (MNXM165661)
Mass and charge balanced.
Compounds:
- sulfur (MNXM1107418; chebi:26833), S, charge 0, SMILES S
- 5-methylsulfinylpentyl nitrile (MNXM1374454; chebi:183095), C6H11NOS, charge 0, SMILES CS(=O)CCCCC#N
- sulfate (MNXM58; chebi:16189), O4S, charge -2, SMILES O=S(=O)([O-])[O-]
- (Z)-4-methylsufinylbutyl-N-(sulfonatooxy)methanimidothioate (MNXM165661; chebi:183093), C6H11NO5S3, charge -2, SMILES CS(=O)CCCC/C([S-])=N/OS(=O)(=O)[O-]

The same reaction in each source database:
- Rhea 69244: (Z)-4-methylsufinylbutyl-N-(sulfonatooxy)methanimidothioate = 5-methylsulfinylpentyl nitrile + sulfur + sulfate
